1',3'-bis-[1-acyl-sn-glycero-3-phospho]-glycerol + (5Z,8Z,11Z,14Z)-eicosatetraenoyl-CoA = 1'-[1-acyl-2-(5Z,8Z,11Z,14Z)-eicosatetraenoyl-sn-glycero-3-phospho],3'-[1-acyl,2-hydroxy-sn-glycero-3-phospho]-glycerol + CoA
Rhea reaction RHEA:38639

Left side:
- 1',3'-bis-[1-acyl-sn-glycero-3-phospho]-glycerol [2,2'-dilysocardiolipin(2−)]: CHEBI:75137; formula C11H18O15P2R2, charge -2; SMILES *C(=O)OC[C@@H](O)COP(=O)([O-])OCC(O)COP(=O)([O-])OC[C@H](O)COC(*)=O
- (5Z,8Z,11Z,14Z)-eicosatetraenoyl-CoA [arachidonoyl-CoA(4−)]: CHEBI:57368; formula C41H62N7O17P3S, charge -4; SMILES CCCCC/C=C\C/C=C\C/C=C\C/C=C\CCCC(=O)SCCNC(=O)CCNC(=O)[C@H](O)C(C)(C)COP(=O)([O-])OP(=O)([O-])OC[C@H]1O[C@@H](n2cnc3c(N)ncnc32)[C@H](O)[C@@H]1OP(=O)([O-])[O-]
Right side:
- 1'-[1-acyl-2-(5Z,8Z,11Z,14Z)-eicosatetraenoyl-sn-glycero-3-phospho],3'-[1-acyl,2-hydroxy-sn-glycero-3-phospho]-glycerol [2-arachidonoyl-2'-monolysocardiolipin(2−)]: CHEBI:75996; formula C31H48O16P2R2, charge -2; SMILES *C(=O)OC[C@@H](O)COP(=O)([O-])OCC(O)COP(=O)([O-])OC[C@@H](COC(*)=O)OC(=O)CCC/C=C\C/C=C\C/C=C\C/C=C\CCCCC
- CoA [coenzyme A(4−)]: CHEBI:57287; formula C21H32N7O16P3S, charge -4; SMILES CC(C)(COP(=O)([O-])OP(=O)([O-])OC[C@H]1O[C@@H](n2cnc3c(N)ncnc32)[C@H](O)[C@@H]1OP(=O)([O-])[O-])[C@@H](O)C(=O)NCCC(=O)NCCS
Reaction SMILES (left to right): *C(=O)OC[C@@H](O)COP(=O)([O-])OCC(O)COP(=O)([O-])OC[C@H](O)COC(*)=O.CCCCC/C=C\C/C=C\C/C=C\C/C=C\CCCC(=O)SCCNC(=O)CCNC(=O)[C@H](O)C(C)(C)COP(=O)([O-])OP(=O)([O-])OC[C@H]1O[C@@H](N2C=NC3=C2N=CN=C3N)[C@H](O)[C@@H]1OP(=O)([O-])[O-]>>*C(=O)OC[C@@H](O)COP(=O)([O-])OCC(O)COP(=O)([O-])OC[C@@H](COC(*)=O)OC(=O)CCC/C=C\C/C=C\C/C=C\C/C=C\CCCCC.CC(C)(COP(=O)([O-])OP(=O)([O-])OC[C@H]1O[C@@H](N2C=NC3=C2N=CN=C3N)[C@H](O)[C@@H]1OP(=O)([O-])[O-])[C@@H](O)C(=O)NCCC(=O)NCCS
Status: approved, chemically balanced.

Enzymes curated in Swiss-Prot (4 proteins, 4 organisms):
- Mus musculus (Mouse): Lclat1, Lysocardiolipin acyltransferase 1 (Q3UN02; physiological direction left-to-right; experimental; PMID:15152008)
- Danio rerio (Zebrafish) (Brachydanio rerio): lclat1, Lysocardiolipin acyltransferase 1 (Q6NYV8; physiological direction left-to-right; by similarity)
- Gallus gallus (Chicken): LCLAT1, Lysocardiolipin acyltransferase 1 (Q5F3X0; physiological direction left-to-right; by similarity)
- Homo sapiens (Human): LCLAT1, Lysocardiolipin acyltransferase 1 (Q6UWP7; physiological direction left-to-right; by similarity)

Literature: PMID:15152008
